EID3
Organism: Homo sapiens
Identifier: Q8N140
Protein name: EP300-interacting inhibitor of differentiation 3

Regulation collected from pathway and interaction resources:
1. E2F4 (Transcription factor E2F4) regulates transcription of EID3 [HTRIdb; PMID 17531812]
2. KMT5B (Histone-lysine N-methyltransferase KMT5B) induces transcription of EID3 [SIGNOR; PMID 23720823]
3. Binding partners, no direction known: APPBP2 [HPRD, SPIKE; PMID 16189514]; NSMCE3 [HINT, IntAct, Lit-BM-17; PMID 21364888, 32389690, 33961781, 26186194]; SMC5 [HINT, IntAct; PMID 32389690, 33961781]

Intercellular roles and location: intracellular, transmembrane